L-threonine degradation via oxydo-reductase pathway in Rhizobium leguminosarum bv. trifolii (strain WSM2304)

Class: Amino-acid degradation

Sub-pathway: glycine from L-threonine
Step 1 of 2: L-threonine 3-dehydrogenase, gene tdh (Rleg2_2700), UniProt B5ZXE7, EC 1.1.1.103
  L-threonine + NAD(+) = (2S)-2-amino-3-oxobutanoate + NADH + H(+) [RHEA:13161]
  Cofactors: Zn(2+)
  Location: Cytoplasm
  Evidence for the pathway: by sequence model
